chorismate biosynthesis from 3-dehydroquinate

Organisms with evidence: Petunia x hybrida
Source: PlantCyc 17.0

Identifier: PWY-6163
Pathway class: Chorismate Biosynthesis
Part of: chorismate biosynthesis I
Linked pathways: 3-dehydroquinate -> 3-dehydroquinate biosynthesis I
Expected taxonomic range: Archaea; Chlorophyta; Rhodophyta; Basidiomycota; Bacillariophyta; Ascomycota; Apicomplexa; Viridiplantae; Bacteria
References: PMID 22296303, 16963634, 15182204, 4884590

Summary:
Background In this pathway chorismate is synthesized from 3-dehydroquinate. The pathway is found in prokaryotes (both bacteria and archaea) and several eukaryotes, including ascomycete fungi, apicomplexans, plants and algae [PMID 16963634]. However, it's starting point, 3-dehydroquinate, can be synthesized in different routes. In most microorganisms it is synthesized from D-erythrose 4-phosphate (see 3-dehydroquinate biosynthesis I), but the methanogens of the Euryarchaeota phylum utilize an alternative route [PMID 15182204] (see 3-dehydroquinate biosynthesis II (archaea)). Chorismate is an intermediate in the synthesis of the three aromatic amino acids: L-phenylalanine, L-tyrosine and L-tryptophan. These amino acids serve as substrates in other pathways for secondary metabolites such as alkaloids, flavonoids, lignin, coumarin, indole derivatives and other phenolic compounds [PMID 22296303]. Shikimate is an important intermediate in the chorismate biosynthetic pathway. It was first isolated from Japanese star anise. Shikimate is used for the production of some antiviral drugs used to halt the spread of the flu virus, but as a biosynthetic intermediate, it is usually not found in high concentrations in organisms. Shikimate can be easily harvested from the needles of several species of pine trees, and biosynthetic pathways in Escherichia coli have been enhanced to obtain sufficient amounts of the metabolite for commercial use. About this Pathway 3-deoxy-d-arabino-heptulosonate 7-phosphate synthase (DAHP synthase) catalyzes the condensation of phosphoenolpyruvate and D-erythrose 4-phosphate to form 3-deoxy-D-arabino-heptulosonate 7-phosphate (DAHP). It is a crucial enzyme that controls flux through the chorismate pathway in plants [PMID 22296303]. Three different isoforms of the enzyme encoded by aroF, aroG and aroH are expressed in Escherichia coli and these enzymes are subject to feedback inhibition by the aromatic amino acids produced [PMID 4884590]. 3-dehydroquinate synthase catalyzes the transformation of DAHP to 3-dehydroquinate (DHQ). While this reaction requires NAD as a cofactor, there is no net use of NAD as the reaction regenerates it. 3-dehydroquinate dehydratase hydrolyzes DHQ to 3-dehydroshikimate which is subsequently reduced to shikimate by shikimate dehydrogenase. Shikimate kinase catalyzes the fifth reaction in chorismate biosynthesis. The kinase forms a complex with the bifunctional DAHP synthase-chorismate mutase enzyme. The complex may serve as a regulatory unit [PMID 170268]. 5-enolpyruvoylshikimate-3-phosphate synthase catalyzes the penultimate step in chorismate biosynthesis. The synthase is activated by ammonium ions and exhibits allosteric behavior. Glyphosate (N-phosphonomethyl glycine) acts as a competitive inhibitor with respect to PEP and as a partial uncompetitive inhibitor with respect to shikimate 3-P [PMID 3111378, 7744055, 7589547]. Chorismate synthase acts in the shikimate pathway. It catalyses the conversion of 5-enolpyruvylshikimate 3-phosphate into chorismate, the key branch-point intermediate in aromatic biosynthesis.

Reaction steps:
1. 3-dehydroquinate <=> H2O + 3-dehydroshikimate (EC 4.2.1.10; 3-DEHYDROQUINATE-DEHYDRATASE-RXN)
   enzyme: dehydroquinate dehydratase [Arabidopsis thaliana], encoded by AT3G06350; evidence: PMID 16784230, 18633119, 18431481. Note: DHQ-SDH is a multifunctional enzyme. The enzyme atalyzes two consecutive reactions in the shikimate biosynthesis pathway, transforming 3-dehydroquinate (DQ) to 3-dehydroshikimate (DHS) and then to shikimate. In addition, the enzyme can catalyze the oxidation of 3-dehydroshikimate to 3,5-didehydroshikimate, which immidiately and spontaneously rearranges to form gallate [PMID 21279669]. The enzyme has been co-crystalized with a few different substrates to elucidate its structure and bifunctional behavior [PMID 16784230]. These studies reveal that the enzyme has a concave architecture that places the active sites for the two different enzymatic activities in a face-to-face arrangement. Two compounds associated with the first reaction DQ and DHS can be siphoned off into quinate metabolic pathways. While quinates may act as important anti-herbivory and cell wall precursor compounds, it is likley important for plants to maintain a constant flux through the shikimate pathway. The bifunctional nature of this enzyme may promote that outcome by creating a higher effective concentration of DHS at the shikimate dehydrogenase active site, thus reducing the tendency for DHS to exit the chorismate biosynthetic pathway. A series of single amino-acid change shikimate dehydrogenase active site mutants were tested in vitro to better understand this phenomenon [PMID 16784230]. The dehydroquinate dehydratase activity was not extensively characterized, but, when DQ was added to the DHQ-SDH crystal, it led to the formation of a Lys-241-dehydroshikimate Schiff base in the dehydroquinate dehydratase active site. This protein is localized to the cholorplast and may be present in the stroma. Studies on DHQ-SDH were performed using a truncated version of the protein lacking the first 88-amino acids of the full-length protein. They are predicted to serve as the N-terminal transit peptide directing this protein to the chloroplast [PMID 16784230].
2. H+ + 3-dehydroshikimate + NADPH => shikimate + NADP+ (EC 1.1.1.25; SHIKIMATE-5-DEHYDROGENASE-RXN)
   enzyme: shikimate dehydrogenase [Arabidopsis thaliana], encoded by AT3G06350; evidence: PMID 16784230, 18633119, 18431481. Note: DHQ-SDH is a multifunctional enzyme. The enzyme atalyzes two consecutive reactions in the shikimate biosynthesis pathway, transforming 3-dehydroquinate (DQ) to 3-dehydroshikimate (DHS) and then to shikimate. In addition, the enzyme can catalyze the oxidation of 3-dehydroshikimate to 3,5-didehydroshikimate, which immidiately and spontaneously rearranges to form gallate [PMID 21279669]. The enzyme has been co-crystalized with a few different substrates to elucidate its structure and bifunctional behavior [PMID 16784230]. These studies reveal that the enzyme has a concave architecture that places the active sites for the two different enzymatic activities in a face-to-face arrangement. Two compounds associated with the first reaction DQ and DHS can be siphoned off into quinate metabolic pathways. While quinates may act as important anti-herbivory and cell wall precursor compounds, it is likley important for plants to maintain a constant flux through the shikimate pathway. The bifunctional nature of this enzyme may promote that outcome by creating a higher effective concentration of DHS at the shikimate dehydrogenase active site, thus reducing the tendency for DHS to exit the chorismate biosynthetic pathway. A series of single amino-acid change shikimate dehydrogenase active site mutants were tested in vitro to better understand this phenomenon [PMID 16784230]. The dehydroquinate dehydratase activity was not extensively characterized, but, when DQ was added to the DHQ-SDH crystal, it led to the formation of a Lys-241-dehydroshikimate Schiff base in the dehydroquinate dehydratase active site. This protein is localized to the cholorplast and may be present in the stroma. Studies on DHQ-SDH were performed using a truncated version of the protein lacking the first 88-amino acids of the full-length protein. They are predicted to serve as the N-terminal transit peptide directing this protein to the chloroplast [PMID 16784230].
3. shikimate + ATP => H+ + shikimate 3-phosphate + ADP (EC 2.7.1.71; SHIKIMATE-KINASE-RXN)
   enzyme: shikimate kinase [Arabidopsis thaliana], encoded by SK2 (AT4G39540); evidence: PMID 19057671. Note: SK2 is one of two shikimate kinases from Arabidopsis thaliana that phosphorylate shikimate. As part of the shikimate pathway, these enzymes help to move carbon from primary metabolism to a broad range of secondary metabolites important for plant growth, development, and survival under stress. Although they have relatively similar enzymatic activities, SK1 and SK2 expression patterns are different with SK1 transcripts being expressed most highly in mature embryos and senescing leaves while SK2 transcripts are expressed throughout vegetative development and early on during embryogenesis. In addition, SK1 transcripts rise during heat stress and recovery, whereas SK2 has higher levels of transcripts following innoculation with spores of Phytophthora infestans. It is believed that this protein is found in the chloroplast based on the presence of a putative N-terminal transit peptide and based on the observation that shikimate kinases from spinach and tomato are targeted to the chloroplast [PMID 16667533, 1338949, 19057671].
   enzyme: shikimate kinase [Arabidopsis thaliana], encoded by SK1 (AT2G21940); evidence: PMID 19057671. Note: SK1 is one of two shikimate kinases from Arabidopsis thaliana that phosphorylate shikimate. As part of the shikimate pathway, these enzymes help to move carbon from primary metabolism to a broad range of secondary metabolites important for plant growth, development, and survival under stress. Although they have relatively similar enzymatic activities, SK1 and SK2 expression patterns are different with SK1 transcripts being expressed most highly in mature embryos and senescing leaves while SK2 transcripts are expressed throughout vegetative development and early on during embryogenesis. In addition, SK1 transcripts rise during heat stress and recovery, whereas SK2 has higher levels of transcripts following innoculation with spores of Phytophthora infestans. It is believed that this protein is found in the chloroplast based on the presence of a putative N-terminal transit peptide and based on the observation that shikimate kinases from spinach and tomato are targeted to the chloroplast [PMID 16667533, 1338949, 19057671].
4. shikimate 3-phosphate + phosphoenolpyruvate <=> 5-enolpyruvoyl-shikimate 3-phosphate + phosphate (EC 2.5.1.19; 2.5.1.19-RXN)
   enzyme: 3-phosphoshikimate 1-carboxyvinyltransferase [Arabidopsis thaliana], encoded by EPSP (AT2G45300); evidence: PMID 3481024. Note: The gene encoding 5-enolpyruvylshikimate-3-phosphate synthase has been identified and partially characterized in Arabidopsis thaliana. Its molecular function to catalyze the condensation of phosphoenolpyruvate with shikimate 3-phosphate to yield 5-enolpyruvylshikimate 3-phosphate (EPSP) has been shown by glyphosate tolerance gained in Arabidopsis through overexpression of the gene.
5. 5-enolpyruvoyl-shikimate 3-phosphate => phosphate + chorismate (EC 4.2.3.5; CHORISMATE-SYNTHASE-RXN)
   no enzyme is linked to this step in the database

Genes (4): AT3G06350, SK2, SK1, EPSP
